The Arenavirus Fusion Protein (AV-FP) Family (TC 1.G.8)
=======================================================

Transporter Classification Database family. Class 1: Channels/Pores; subclass 1.G: Viral Fusion Pores.

Arenaviruses are important agents of zoonotic disease worldwide. The virions expose a tripartite envelope glycoprotein complex at their surface, formed by the glycoprotein subunits GP1, GP2 and the stable signal peptide. This complex is responsible for binding to target cells and for the subsequent fusion of viral and host-cell membranes for entry. During this process, the acidic environment of the endosome triggers a fusogenic conformational change in the transmembrane GP2 subunit of the complex. Igonet et. al (2011) reported the crystal structure of the recombinant GP2 ectodomain of the lymphocytic choriomeningitis virus, the arenavirus type species, at 1.8-Å resolution. The structure shows the characteristic trimeric coiled coil present in class I viral fusion proteins, with a central stutter that allows a close structural alignment with most of the available structures of class I and III viral fusion proteins. The structure further shows a number of intrachain salt bridges stabilizing the postfusion hairpin conformation, one of which involves an aspartic acid that appears released from a critical interaction with the stable signal peptide upon low pH activation. The mature arenavirus envelope glycoprotein complex (GPC) is a tripartite complex comprising a stable signal peptide (SSP) in addition to the receptor-binding (G1) and transmembrane fusion (G2) subunits. SSP is a key element in GPC-mediated membrane fusion, and GPC sensitivity to acidic pH is modulated in part through the lysine residue at position 33 in the ectodomain loop of SSP (York and Nunberg, 2009). A glutamine substitution at this position stabilizes the native GPC complex and thereby prevents the induction of pH-dependent membrane fusion. The pH-dependent interaction is vulnerable to small compounds that stabilize the native complex and prevent the activation of membrane fusion.